N-Acylsphingosine
KEGG compound C00195
Also called: Ceramide; N-Acylsphing-4-enine; (4E)-Sphing-4-enine ceramide

Properties
Formula: C19H36NO3R

Reactions
N-Acylsphingosine + H2O <=> Carboxylate + Sphingosine (R01493, EC 3.5.1.23)
N-Acylsphingosine + H2O <=> Fatty acid + Sphingosine (R01494, EC 3.5.1.23)
ATP + N-Acylsphingosine <=> ADP + Ceramide 1-phosphate (R01495, EC 2.7.1.138)
Acyl-CoA + Sphingosine <=> CoA + N-Acylsphingosine (R01496, EC 2.3.1.24, 2.3.1.291)
UDP-glucose + N-Acylsphingosine <=> UDP + Glucosylceramide (R01497, EC 2.4.1.80)
Glucosylceramide + H2O <=> D-Glucose + N-Acylsphingosine (R01498, EC 3.2.1.45, 3.2.1.62)
UDP-alpha-D-galactose + N-Acylsphingosine <=> UDP + Galactosylceramide (R01500, EC 2.4.1.47)
CDP-ethanolamine + N-Acylsphingosine <=> CMP + Ceramide phosphoethanolamine (R01503, EC 2.7.8.48, 2.7.8.-)
CDP-choline + N-Acylsphingosine <=> CMP + Sphingomyelin (R01891, EC 2.7.8.3)
Sphingomyelin + H2O <=> N-Acylsphingosine + Choline phosphate (R02541, EC 3.1.4.12)
Galactosylceramide + H2O <=> D-Galactose + N-Acylsphingosine (R03617, EC 3.2.1.46, 3.2.1.62)
Oligoglycosylglucosylceramide + H2O <=> Oligoglycosylglucose + N-Acylsphingosine (R04118, EC 3.2.1.123)
CMP-2-aminoethylphosphonate + N-Acylsphingosine <=> Ceramide 2-aminoethylphosphonate + CMP (R04921, EC 2.7.8.-)
G10544 + H2O <=> Starch + N-Acylsphingosine (R06157, EC 3.2.1.123)
UDP-D-glucose + N-Acylsphingosine <=> UDP + Glucosylceramide (R06275, EC 2.4.1.80)
UDP-D-galactose + N-Acylsphingosine <=> UDP + Galactosylceramide (R06277, EC 2.4.1.47)
H2O + 3'-LM1-NeuGc <=> N-Acylsphingosine + nLc4 (R06283, EC 3.2.1.123)
Dihydroceramide + 2 Ferrocytochrome b5 + Oxygen + 2 H+ <=> N-Acylsphingosine + 2 Ferricytochrome b5 + 2 H2O (R06519, EC 1.14.19.17)
Ceramide 1-phosphate + H2O <=> N-Acylsphingosine + Orthophosphate (R06522, EC 3.1.3.4, 3.1.3.-)
N-Acylsphingosine + Phosphatidylcholine <=> Sphingomyelin + 1,2-Diacyl-sn-glycerol (R08969, EC 2.7.8.27)
N-Acylsphingosine + 2 Ferrocytochrome b5 + Oxygen + 2 H+ <=> (4E,8E)-Sphinga-4,8-dienine ceramide + 2 Ferricytochrome b5 + 2 H2O (R11005, EC 1.14.19.18)
Glucosylceramide + H2O <=> N-Acylsphingosine + beta-D-Glucose (R12969, EC 3.2.1.62)
Galactosylceramide + H2O <=> N-Acylsphingosine + beta-D-Galactose (R12970, EC 3.2.1.62)
Phosphatidylethanolamine + N-Acylsphingosine <=> Ceramide phosphoethanolamine + 1,2-Diacyl-sn-glycerol (R13541, EC 2.7.8.48)

Pathways
Sphingolipid metabolism (map00600)
Metabolic pathways (map01100)
Sphingolipid signaling pathway (map04071)
Necroptosis (map04217)
Neurotrophin signaling pathway (map04722)
Adipocytokine signaling pathway (map04920)
Insulin resistance (map04931)
AGE-RAGE signaling pathway in diabetic complications (map04933)
Leishmaniasis (map05140)
Diabetic cardiomyopathy (map05415)

Modules
Lactosylceramide biosynthesis (M00066)
Sulfoglycolipids biosynthesis, ceramide/1-alkyl-2-acylglycerol => sulfatide/seminolipid (M00067)
Ceramide biosynthesis (M00094)
Sphingosine biosynthesis (M00099)

Networks
Sphingolipid degradation (nt06014)
Lysosome (nt06551)

Classification
Lipids > SP  Sphingolipids > SP02 Ceramides > SP0201 N-acylsphingosines (ceramides)

Comment
Generic compound in reaction hierarchy

Cross-references
PubChem: 3495
ChEBI: 17761 52639
LIPIDMAPS: LMSP02010000
